hypoxia-inducible factor in the cardivascular system
Signed pathway graph from BioCarta. Organism: Homo sapiens.

- response to hypoxia activates or gives rise to (+) ATP; glucose transporters; HIF1A
- response to hypoxia activates transcription of (+) NOS3; EPO; glycolytic enzymes; LDHA; VEGF; glucose transporters; EDN1
- glucose activates or gives rise to (+) Pyruvate; ATP
- HSPCA inhibits (-) HIF1A
- P4HB activates or gives rise to (+) HIF1A
- HIF-1-alpha/ARNT/CREB/p300/JAB1/c-JUN is a complex of ASPH, response to hypoxia, JUN, COPS5, EP300, CREB1, ARNT, HIF1A
- HIF-1-alpha/ARNT/CREB/p300/JAB1/c-JUN activates transcription of (+) NOS3; EPO; glycolytic enzymes; LDHA; VEGF; glucose transporters; EDN1
- glycolytic enzymes activates or gives rise to (+) ATP
- VHL/E2/HIF-1-alpha/ubiquitin is a complex of VHL/E2/ubiquitin, HIF1A
- VHL/E2/HIF-1-alpha/ubiquitin promotes (+) protein ubiquitination (process)
- ubiquitin/HIF-1-alpha promotes (+) protein ubiquitination (process)

Genes (14): ARNT, ASPH, COPS5, CREB1, EDN1, EP300, EPO, HIF1A, JUN, LDHA, NOS3, P4HB, VEGFA, VHL